Data on one enzyme class from the literature (BRENDA)
Reaction: ATP + D-alanine + poly(ribitol phosphate) = AMP + diphosphate + O-D-alanyl-poly(ribitol phosphate)
Natural substrates and products in Lacticaseibacillus casei: D-Alanine + ATP + ? -> ? (biosynthesis of teichoic acid) [Reusch 1971]; ATP + D-alanine + poly(ribitol phosphate) <=> AMP + diphosphate + O-D-alanyl-poly(ribitol phosphate) (the enzyme is required for D-alanylation of membrane-associated lipoteichoic acid in Gram-positive organisms. Dcp has a unique binding site which interacts with the poly(Gro-P) moiety of lipoteichoic acid. The reversibility of this process provides a mechanism for the transacylation of the D-alanyl ester residues between lipoteichoic acids and wall teichoic acids) [Kiriukhin 2001]
Substrates and products in Lacticaseibacillus casei: ATP + D-2-amino-n-butyric acid + membrane fragments -> D-2-Amino-n-butryl-membrane fragments + AMP + diphosphate (not L-2-amino-n-butyric acid) [Reusch 1971]; ATP + D-Ala + membrane fragments -> D-Alanyl-membrane fragments + AMP + diphosphate (ATP can be substituted by ADP, GTP, CTP, UTP, not by AMP, D-Ala cannot be substituted by L-Ala) [Reusch 1971]; ATP + D-Ala + D-alanyl carrier protein -> D-Alanyl-D-alanyl carrier protein + AMP + diphosphate (D-alanyl carrier protein is a protein of MW 6200, cloned and expressed in E. coli) [Debabov 1996]; ATP + D-alanine + poly(ribitol phosphate) <=> AMP + diphosphate + O-D-alanyl-poly(ribitol phosphate) [Kiriukhin 2001]
Metals and ions in Lacticaseibacillus casei: Ba2+ (Ba2+ can replace Mg2+ in activity enhancement) [Reusch 1971]; Ca2+ (Ca2+ can replace Mg2+ in activity enhancement) [Reusch 1971]; Co2+ (Co2+ can replace Mg2+ in activity enhancement) [Reusch 1971]; K+ (K+ can replace Mg2+ in activity enhancement) [Reusch 1971]; Mg2+ (enhancement of activity, Mg2+ can be replaced by Ba2+, Ca2+, Co2+, K+, Na+) [Reusch 1971]; Na+ (Na+ can replace Mg2+ in activity enhancement) [Reusch 1971]
Inhibitors (-) in Lacticaseibacillus casei: Cu2+ [Reusch 1971]; D-2-Amino-n-butyric acid hydroxamate [Reusch 1971]; D-Ser [Reusch 1971]; DL-2-Amino-n-butyric acid hydroxamate [Reusch 1971]; DL-Alanine amide [Reusch 1971]; DL-Alanine hydroxamate [Reusch 1971]; KCl [Reusch 1971]; not inhibitory are D-Ala, L-Ala, L-2-amino-n-butyric acid, Gly, D-Thr, D-Ile, L-Ile, D-cycloserine, L-cycloserine, DL-alaniol [Reusch 1971]; NaCl [Reusch 1971]; Ni2+ [Reusch 1971]
KM in Lacticaseibacillus casei: 0.018 mM for D-Ala [Reusch 1971]; 0.85 mM for D-2-amino-n-butyric acid [Reusch 1971]; 3.3 mM for ATP [Reusch 1971]
Localisation in Lacticaseibacillus casei: membrane [Reusch 1971]; soluble [Reusch 1971]
Molecular weight in Lacticaseibacillus casei: 39000 Da (gel filtration) [Reusch 1971]
pH optimum in Lacticaseibacillus casei: 6.5-7 [Reusch 1971]
Purification in Lacticaseibacillus casei: partial [Reusch 1971]
Substrates and products in Lactiplantibacillus plantarum: ATP + D-Ala + hydroxylamine -> D-Alanine hydroxamate + AMP + diphosphate (D-Ala can be substituted by D-2-amino-n-butyric acid with 14.6% and D-Ser with 7.5% efficiency) [Baddiley 1960]; ATP + diphosphate -> ATP + diphosphate [Baddiley 1960]
KM in Lactiplantibacillus plantarum: 0.13 mM for diphosphate (ATP-diphosphate exchange reaction) [Baddiley 1960]; 2.5 mM for ATP (formation of D-alanine hydroamate) [Baddiley 1960]; 40 mM for D-Ala (formation of D-alanine hydroxamate) [Baddiley 1960]; 70 mM for D-Ala (ATP-diphosphate exchange reaction) [Baddiley 1960]
Specific activity in Lactiplantibacillus plantarum: 0.5 µmol/min/mg [Baddiley 1960]
pH optimum in Lactiplantibacillus plantarum: 7-8 (substrates D-Ala + hydroxylamine + ATP) [Baddiley 1960]; 7.5-8 (ATP-diphosphate exchange reaction) [Baddiley 1960]
Storage in Lactiplantibacillus plantarum: -10°C, ammonium sulfate fraction stable for 6 months [Baddiley 1960]; -20°C, chromatographed fraction loses 25% of activity in 1 week [Baddiley 1960]
Purification in Lactiplantibacillus plantarum: partial [Baddiley 1960]
Natural substrates and products in Staphylococcus epidermidis: ATP + D-alanine + D-alanyl lipoteichoic acid -> AMP + diphosphate + D-alanyl lipoteichoic acid [Huang 2012]
Cofactors in Staphylococcus epidermidis: ATP [Huang 2012]
Crystal structure in Staphylococcus epidermidis: sitting drop vapor diffusion method [Huang 2012]
Natural substrates and products in Bacillus subtilis: ATP + D-alanine + D-alanyl teichoic acid -> AMP + diphosphate + D-alanyl teichoic acid [Guariglia-Oropeza 2011]
Substrates and products in Bacillus subtilis: ATP + D-Ala + D-alanyl carrier protein -> D-Alanyl-D-alanyl carrier protein + AMP + diphosphate (two-step reaction with a high-energy D-Ala-AMP intermediate) [Perego 1995]
Cofactors in Bacillus subtilis: ATP [Guariglia-Oropeza 2011]
Natural substrates and products in Lacticaseibacillus rhamnosus: ATP + D-alanine + poly(ribitol phosphate) -> AMP + diphosphate + O-D-alanyl-poly(ribitol phosphate) (biosynthesis of teichoic acids) [Debabov 2000]
Substrates and products in Lacticaseibacillus rhamnosus: ATP + D-alanine + poly(ribitol phosphate) -> AMP + diphosphate + O-D-alanyl-poly(ribitol phosphate) [Debabov 2000]
Activators (+) in Lacticaseibacillus rhamnosus: DltD (facilitator of D-Ala ligation to the carrier protein Dcp) [Debabov 2000]
Natural substrates and products in Lacticaseibacillus rhamnosus 7469: ATP + D-alanine + poly(ribitol phosphate) -> AMP + diphosphate + O-D-alanyl-poly(ribitol phosphate) (biosynthesis of teichoic acids) [Debabov 2000]
Substrates and products in Lacticaseibacillus rhamnosus 7469: ATP + D-alanine + poly(ribitol phosphate) -> AMP + diphosphate + O-D-alanyl-poly(ribitol phosphate) [Debabov 2000]
Natural substrates and products in Lacticaseibacillus casei 102S: ATP + D-alanine + poly(ribitol phosphate) <=> AMP + diphosphate + O-D-alanyl-poly(ribitol phosphate) (the enzyme is required for D-alanylation of membrane-associated lipoteichoic acid in Gram-positive organisms. Dcp has a unique binding site which interacts with the poly(Gro-P) moiety of lipoteichoic acid. The reversibility of this process provides a mechanism for the transacylation of the D-alanyl ester residues between lipoteichoic acids and wall teichoic acids) [Kiriukhin 2001]
Substrates and products in Lacticaseibacillus casei 102S: ATP + D-alanine + poly(ribitol phosphate) <=> AMP + diphosphate + O-D-alanyl-poly(ribitol phosphate) [Kiriukhin 2001]
Natural substrates and products in Bacillus subtilis 168: ATP + D-alanine + D-alanyl teichoic acid -> AMP + diphosphate + D-alanyl teichoic acid [Guariglia-Oropeza 2011]

Enzyme: EC 6.1.1.13: D-alanine-poly(phosphoribitol) ligase.
Class: Ligases > Forming carbon-oxygen bonds > Ligases forming aminoacyl-tRNA and related compounds
Synonyms: BcDltA, D-Alanine-activating enzyme, D-Alanine-D-alanyl carrier protein ligase, D-Alanine-membrane acceptor ligase, D-Alanine: membrane acceptor ligase, D-alanine:D-alanyl carrier protein ligase, D-alanine–D-alanyl carrier protein ligase, D-alanyl carrier protein, D-alanyl carrier protein ligase, D-Alanyl-poly-(phosphoribitol) synthetase, DAE, Dcl, DCP, Dlt, DltA, DltC
Protein in Lacticaseibacillus casei: studied in [Reusch 1971, Debabov 1996]; 102S [Kiriukhin 2001]
Names used in Lacticaseibacillus casei: DCP [Kiriukhin 2001]
Protein in Lactiplantibacillus plantarum: studied in [Baddiley 1960]
Protein in Staphylococcus epidermidis: studied in [Huang 2012]
Names used in Staphylococcus epidermidis: D-alanyl carrier protein [Huang 2012]; DltC [Huang 2012]
Protein in Bacillus subtilis: studied in [Perego 1995, Guariglia-Oropeza 2011]
Names used in Bacillus subtilis: Dlt [Guariglia-Oropeza 2011]
Protein in Lacticaseibacillus rhamnosus: 7469 [Debabov 2000]
Names used in Lacticaseibacillus rhamnosus: Dcl [Debabov 2000]
Protein in Lacticaseibacillus rhamnosus 7469: 7469 [Debabov 2000]
Protein in Lacticaseibacillus casei 102S: 102S [Kiriukhin 2001]
Protein in Bacillus subtilis 168: studied in [Guariglia-Oropeza 2011]

References:
[Reusch 1971] Reusch, V.M.; Neuhaus, F.C. D-Alanine:membrane acceptor ligase from Lactobacillus casei (1971), J. Biol. Chem., 246, 6136-6143.
[Baddiley 1960] Baddiley, J; Neuhaus, F.C. The enzymic activation of D-alanine (1960), Biochem. J., 75, 579-587.
[Perego 1995] Perego, M.; Glaser, P.; Minutello, A.; Strauch, M.A.; Leopold, K.; Fischer, W. Incorporation of D-alanine into lipoteichoic acid and wall teichoic acid in Bacillus subtilis (1995), J. Biol. Chem., 270, 15598-15606.
[Debabov 1996] Debabov, D.V.; Heaton, M.P.; Zhang, Q.; Stewart, K.D.; Lambalot, R.H.; Neuhaus, F.C. The D-alanyl carrier protein in Lactobacillus casei: cloning, sequencing and expression of dltC (1996), J. Bacteriol., 178, 3869-3876.
[Debabov 2000] Debabov, D.V.; Kiriukhin, M.Y.; Neuhaus, F.C. Biosynthesis of lipoteichoic acid in Lactobacillus rhamnosus: role of DltD in D-alanylation (2000), J. Bacteriol., 182, 2855-2864.
[Kiriukhin 2001] Kiriukhin, M.Y.; Neuhaus, F.C. D-alanylation of lipoteichoic acid: role of the D-alanyl carrier protein in acylation (2001), J. Bacteriol., 183, 2051-2058.
[Huang 2012] Huang, C.; Kao, C.; Yang, C.; Chang, C.; Chen, S.; Kuan, S.; Su, Y.; Huang, Y.; Chang, M.; Chen, Y. Expression, purification, crystallization and preliminary X-ray analysis of the D-alanyl carrier protein DltC from Staphylococcus epidermidis (2012), Acta Crystallogr. Sect. F, 68, 810-812.
[Guariglia-Oropeza 2011] Guariglia-Oropeza, V.; Helmann, J.D. Bacillus subtilis delta(V) confers lysozyme resistance by activation of two cell wall modification pathways, peptidoglycan O-acetylation and D-alanylation of teichoic acids (2011), J. Bacteriol., 193, 6223-6232.